# ANKRD11 (ankyrin repeat domain 11)

Organism: Homo sapiens
Source: CollecTRI2
Regulator class: other regulator or complex
Content: signed links from curated resources and from text mining of abstracts (ExTRI2); counts in brackets are statements of an increase or a decrease

Activated targets (5):
- GAP43 (growth associated protein 43): SIGNOR (2 up, 0 down); PMID 29274743
- NTRK2 (neurotrophic receptor tyrosine kinase 2): SIGNOR (2 up, 0 down); PMID 29274743
- CORO1B (coronin 1B): SIGNOR (2 up, 0 down); PMID 29274743
- RAB13 (RAB13, member RAS oncogene family): SIGNOR (2 up, 0 down); PMID 29274743
- BDNF (brain derived neurotrophic factor): SIGNOR (2 up, 0 down); PMID 29274743
